Curated chemical-gene interactions, Comparative Toxicogenomics Database
Organism: Rattus norvegicus

The compound results in increased expression of mRNA:
- Cftr (PMID 16051669)

Interactions in context:
- the compound results in increased expression of and results in increased activity of CFTR protein (PMID 16051669)

Compound: Gonadotropins (MeSH D006062)
